# GRK2 (G protein-coupled receptor kinase 2)

Organism: Homo sapiens
Source: PhosphoSitePlus regulatory sites

Modified sites with a known effect (11):
- Y13 phosphorylation: AVLADVSyLMAMEKS | function: protein degradation; molecular association, regulation | protein binding: G-alpha(q) (induced) | PMID 11566877; 16725308
- K19 ubiquitylation: SYLMAMEkSKATPAA | function: protein degradation | PMID 17006543
- K21 ubiquitylation: LMAMEKSkATPAARA | function: protein degradation | PMID 17006543
- S29 phosphorylation: ATPAARAsKKILLPE | function: activity, induced | PMID 11042191
- K30 ubiquitylation: TPAARASkKILLPEP | function: protein degradation | PMID 17006543
- K31 ubiquitylation: PAARASKkILLPEPS | function: protein degradation | PMID 17006543
- Y86 phosphorylation: ARPLVEFyEEIKKYE | domain RGS | function: protein degradation; molecular association, regulation | protein binding: G-alpha(q) (induced) | PMID 11566877; 16725308
- Y92 phosphorylation: FYEEIKKyEKLETEE | domain RGS | function: protein degradation; molecular association, regulation | protein binding: G-alpha(q) (induced) | PMID 11566877; 16725308
- K220 ubiquitylation: TGKMYAMkCLDKKRI | domain Pkinase | function: acetylation; phosphorylation | process: cell motility, induced; cell adhesion, induced; cytoskeletal reorganization | note: induces deacetylation of TUBA1A at K40 via HDAC6 phosphorylation | PMID 22193721
- S670 phosphorylation: KMKNKPRsPVVELSK | function: protein degradation; acetylation; molecular association, regulation; ubiquitination; phosphorylation | process: cell cycle regulation; chromatin organization, altered; cell motility, induced; cell adhesion, induced; cytoskeletal reorganization; cell growth, altered | protein binding: PIN1 (induced) | note: induces deacetylation of TUBA1A at K40 via HDAC6 phosphorylation; induces MST2 phosphorylation | PMID 20080565; 22193721; 33806062
- S685 phosphorylation: VPLVQRGsANGL___ | function: molecular association, regulation | protein binding: G-alpha(q) (induced) | PMID 16885398

Protein type: EC 2.7.11.15; KINASE; Kinase, protein; Protein kinase, AGC; Protein kinase, Ser/Thr (non-receptor)
UniProt: P25098
